GMEB1: innate immunity interactions
Curated in InnateDB. Organism: Homo sapiens.

GMEB1 physically interacts with Mx1 (physical interaction). two hybrid, PMID 11716541